Methyltestosterone
Gobiocypris rarus, Comparative Toxicogenomics Database, MeSH D008777

Methyltestosterone results in decreased expression of mRNA:
- FOXL2 (PMID 21889601)
